Bleeding Propensity in Waldenström Macroglobulinemia: Potential Causes and Evaluation
Bleeding Propensity in Waldenström Macroglobulinemia: Potential Causes and Evaluation. Simone A. Brysland, et al. Thromb Haemost. 2022 Nov;122(11):1843-1857. PMC9626029, F3

Platelets and B lymphocytes utilize common signaling pathways. BTK is differentially involved in the downstream signaling pathways triggered by ligand engagement of the major platelet adhesion/signaling receptors (αIIbβ3, GPVI, and GPIbα of the GPIb-IX-V complex) and the BCR. In receptors with ITAMs, following ligand binding and receptor clustering, phosphorylation of the cytoplasmic ITAMs and recruitment of SFKs ensue, resulting in phosphorylation of Syk and activation of PI3K. PI3K mediates the conversion of phosphatidylinositol 4,5-bisphosphate to phosphatidylinositol 3,4,5-triphosphate, which engages BTK, resulting in phosphorylation of PLCγ. In platelets, this leads to activation and aggregation. In B cells, activation of MAPKs, NF-κB, and NFAT leads to B cell proliferation, development, and survival. BCR and GPVI ITAM signaling are more reliant on the BTK pathway compared with GPIbα and αIIbβ3, thus signaling downstream of these receptors is more sensitive to BTK inhibition. BCR, B cell receptor; BTK, Bruton's tyrosine kinase; GP, glycoprotein; ITAM, immunoreceptor tyrosine-based activation motif; MAPK, mitogen-activated protein kinase; NF-κB, nuclear factor κB; NFAT, nuclear factor of activated T cells ; PI3K, phosphoinositide 3-kinase; PLCγ, phospholipase C γ; SFK, Src-family kinases.

Candidate Homo sapiens genes, from OCR of the figure and alias matching: SYK, BTK, PLCG2
